MNXR159952: O-antigen group O:42 polymerase yielding a very long O antigen chain length (100 repeat units)

Reaction: Periplasmic O antigen group O:42 polysaccharide with a very long chain length (100 repeat units) (MNXM1092339) + 99 undecaprenyl diphosphate (MNXM1364680) = 100 Periplasmic O antigen group O:42 repeat unit on undecaprenyl diphosphate carrier (MNXM1094369)
Not balanced or not checked.
Compounds:
- Periplasmic O antigen group O:42 polysaccharide with a very long chain length (100 repeat units) (MNXM1092339; biggM:OA42_VL)
- undecaprenyl diphosphate (MNXM1364680; chebi:53042), C55H92O7P2, charge 0, SMILES CC(C)=CCCC(C)=CCCC(C)=CCCC(C)=CCCC(C)=CCCC(C)=CCCC(C)=CCCC(C)=CCCC(C)=CCCC(C)=CCCC(C)=CCOP(=O)(O)OP(=O)(O)O
- Periplasmic O antigen group O:42 repeat unit on undecaprenyl diphosphate carrier (MNXM1094369; biggM:udcdpglcnac_a1_3_gal_a1_2_rmn_a1_2_rmn_b1_2_mannac)

The same reaction in each source database:
- BiGG OA42PVL (O-antigen group O:42 polymerase yielding a very long O antigen chain length (100 repeat units)): 99 Undecaprenyl diphosphate + Periplasmic O antigen group O:42 polysaccharide with a very long chain length (100 repeat units) = 100 Periplasmic O antigen group O:42 repeat unit on undecaprenyl diphosphate carrier
